Characterised fungal biosynthetic genes: cladosporin (FunBGCs)

Organism: Cladosporium cladosporioides

Genes, in cluster order
- cla2 (AMB51799.1; 2368 aa, +): polyketide synthase Cla2

References: PMID 26783060